Reaction: S-adenosyl-L-homocysteine (MNXM1102167) + H(+) (MNXM1) + 2-methoxy-17beta-estradiol (MNXM736913) = S-adenosyl-L-methionine (MNXM1363767) + 2-hydroxy-17beta-estradiol (MNXM733546)
Mass and charge balanced.

The same reaction in each source database:
- BiGG: S-Adenosyl-L-homocysteine + H+ + 2-Methoxyestradiol-17beta = S-Adenosyl-L-methionine + 2-Hydroxyestradiol-17beta
- KEGG: 2-Hydroxyestradiol + S-Adenosyl-L-methionine <=> 2-Methoxy-17beta-estradiol + S-Adenosyl-L-homocysteine
- Rhea: 2-hydroxy-17beta-estradiol + S-adenosyl-L-methionine = 2-methoxy-17beta-estradiol + S-adenosyl-L-homocysteine + H(+)
- ModelSEED: S-Adenosyl-L-methionine + 2-OH-Estradiol = S-Adenosyl-homocysteine + H+ + 2-Methoxyestradiol-17beta
- VMH: S-Adenosyl-L-methionine + 2-Hydroxyestradiol-17beta => h + S-Adenosyl-L-homocysteine + 2-Methoxyestradiol-17beta

Names: Catechol O-Methyltransferase; R04764; catechol O-methyltransferase
EC numbers: 2.1.1.6 (catechol O-methyltransferase)
Source identifiers: BiGG RE2386C, KEGG R04764, Rhea 53088, ModelSEED rxn03260, VMH RE2386C
MetaNetX MNXR188782
